Fulvestrant
Pimephales promelas, Comparative Toxicogenomics Database, MeSH D000077267

Fulvestrant binds to protein:
- ESR1 (PMID 19913605)
